Complex: KCNA5-KCNAB1-RACK1 complex
Species: Homo sapiens
Database: CORUM
Functions: regulation of protein kinase C signaling
Cell line: HEK293 cells
Purification: coimmunoprecipitation
Reference: PMID 22547057

Subunits (5):
- KCNA5 (potassium voltage-gated channel subfamily A member 5): Potassium voltage-gated channel subfamily A member 5
- KCNAB1 (potassium voltage-gated channel subfamily A regulatory beta subunit 1): Voltage-gated potassium channel subunit beta-1
- PRKCB (protein kinase C beta): Protein kinase C beta type
- PRKCQ (protein kinase C theta): Protein kinase C theta type
- RACK1 (receptor for activated C kinase 1): Small ribosomal subunit protein RACK1
